Primary carbon metabolism
Populus trichocarpa pathway, WikiPathways WP2859
Classified as: classic metabolic pathway

This plant pathway represents the primary carbon metabolism in plants including Calvin cycle (WP2860) and Photosynthetic electron transport chain (WP2861)(chloroplast), Glycolysis (WP2862) (cytosol) and Krebs cycle (WP2863) (mitochondrion).

How the pathway is wired:
- ADP leads to ATP
- NADP+ leads to NADPH
- carbonic acid leads to carbon dioxide (catalysed by carbonic anhydrase (CA1a))
- erythrose-4-phosphate + dihydroxy-acetone phosphate leads to sedoheptulose-1,7-bisphosphate (catalysed by aldolase)
- sedoheptulose-1,7-bisphosphate leads to sedoheptulose-7-phosphate (catalysed by sedoheptulose-1,7-bisphosphatase)
- sucrose <-> glucose
- glucose + ATP leads to glucose-6-phosphate + ADP
- glucose-6-phosphate <-> fructose-6-phosphate
- fructose-6-phosphate + ATP leads to fructose 1,6 Bisphosphate + ADP
- fructose 1,6 Bisphosphate leads to fructose-6-phosphate (catalysed by fructose-1,6-bisphosphatase (LOC7492465))
- fructose 1,6 Bisphosphate <-> glyceraldehyde 3-phosphate (also taking part, side not shown in the drawing: DHAP; catalysed by fructose-1,6-bisphosphate aldolase)
- glyceraldehyde 3-phosphate + NADH leads to 1,3-bisphosphoglycerate + NAD+ (catalysed by glyceraldehyde-3-phosphate dehydrogenase)
- 1,3-bisphosphoglycerate + ADP leads to 3-phosphoglyceric acid + ATP
- 3-phosphoglyceric acid leads to 2-phosphoglyceric acid
- 2-phosphoglyceric acid leads to phosphoenolpyruvic acid
- phosphoenolpyruvic acid leads to oxaloacetic acid
- phosphoenolpyruvic acid + ADP leads to pyruvate + ATP
- oxaloacetic acid leads to oxaloacetic acid [mitochondria]
- oxaloacetic acid leads to malic acid
- oxaloacetic acid [mitochondria] + acetyl-CoA [mitochondria] + NAD+ [mitochondria] leads to citric acid [mitochondria] + NADH [mitochondria]
- citric acid [mitochondria] leads to cis-aconitic acid [mitochondria]
- cis-aconitic acid [mitochondria] leads to isocitric acid [mitochondria]
- isocitric acid [mitochondria] + NAD+ [mitochondria] leads to 2-oxoglutaric acid [mitochondria] + NADH [mitochondria]
- 2-oxoglutaric acid [mitochondria] + NAD+ [mitochondria] leads to succinyl-CoA [mitochondria] + NADH [mitochondria]
- succinyl-CoA [mitochondria] + ADP [mitochondria] leads to succinic acid [mitochondria] + ATP [mitochondria]
- succinic acid [mitochondria] + FAD+ [mitochondria] leads to fumaric acid [mitochondria] + FADH [mitochondria]
- fumaric acid [mitochondria] leads to malate [mitochondria]
- malate [mitochondria] + NAD+ [mitochondria] leads to oxaloacetic acid [mitochondria] + NADH [mitochondria] (catalysed by NADP MDH (LOC7467536) [mitochondria])
- malic acid leads to succinyl-CoA [mitochondria]
- malic acid is converted to pyruvate (catalysed by NADP malic enzyme (LOC7461559))
- pyruvate leads to pyruvate [mitochondria]
- pyruvate [mitochondria] leads to acetyl-CoA [mitochondria]
- DHAP leads to glyceraldehyde 3-phosphate (catalysed by triose phosphate isomerase (LOC7487962))
- ribulose-1,5-bisphosphate + carbon dioxide leads to 3-phosphoglycerate (catalysed by (RuBisCO subunit binding (LOC7491161), RuBisCO activase (LOC7487971), RuBisCO (LOC7461344)))
- 3-phosphoglycerate + ATP leads to 1,3-bisphosphoglycerate + ADP (catalysed by phosphoglycerate kinase (POPTR_010G171500))
- 1,3-bisphosphoglycerate + NADPH leads to glyceraldehyde-3-phosphate + NADP+ (catalysed by glyceraldehyde-3-phosphate dehydrogenase)
- glyceraldehyde-3-phosphate + dihydroxy-acetone phosphate leads to fructose-1,6-bisphosphate (catalysed by aldolase)
- glyceraldehyde-3-phosphate leads to dihydroxy-acetone phosphate
- glyceraldehyde-3-phosphate + fructose-6-phosphate leads to xylulose-5-phosphate + erythrose-4-phosphate (catalysed by transketolase (LOC7453964))
- glyceraldehyde-3-phosphate + sedoheptulose-7-phosphate leads to ribose-5-phosphate + xylulose-5-phosphate (catalysed by transketolase (LOC7453964))
- fructose-1,6-bisphosphate leads to fructose-6-phosphate (catalysed by fructose-1,6-bisphosphatase)
- xylulose-5-phosphate leads to ribulose-5-phosphate (catalysed by ribulose-5-phosphate-3-epimerase (LOC112327520))
- ribulose-5-phosphate + ATP leads to ribulose-1,5-bisphosphate + ADP (catalysed by phosphoribulokinase (LOC7465461))
- ribose-5-phosphate leads to ribulose-5-phosphate (catalysed by ribulose-5-phosphate epimerase)

Also drawn, without a connecting line: light-harvesting complex II protein Lhcb1:O2-evolving Enhancer (LOC7490773):O2-evolving Enhancer 1:O2-evolving Enhancer 2 (LOC7464819) complex; light harvesting complex I protein Lhca3:PSI reaction center subunit II:light-harvesting complex I protein Lhca1:PSI reaction center subunit III complex; ATPase beta; ferredoxin NADP + reductase (PETH); starch

Members (25): light harvesting complex I protein Lhca3, LOC7491161, LOC112327520, ATPase beta, LOC7492465, LOC7487971, PETH, LOC7461344, light-harvesting complex II protein Lhcb1, LOC7453964, CA1a, PSI reaction center subunit II, LOC7490773, LOC7461559, LOC7467536, light-harvesting complex I protein Lhca1, glyceraldehyde-3-phosphate dehydrogenase, O2-evolving Enhancer 1, LOC7464819, LOC7465461, LOC7487962, POPTR_010G171500, PSI reaction center subunit III, aldolase, fructose-1,6-bisphosphate aldolase

Compounds: fructose-1,6-bisphosphate (CHEBI:32966), fructose-6-phosphate (CHEBI:78697), dihydroxy-acetone phosphate (CHEBI:16108), carbonic acid (CHEBI:28976), carbon dioxide (CHEBI:16526), erythrose-4-phosphate (CHEBI:48153), xylulose-5-phosphate (CHEBI:16332), sedoheptulose-1,7-bisphosphate (CHEBI:17969), ADP (CHEBI:16761), ATP (CHEBI:15422), NADP+ (CHEBI:18009), NADPH (CHEBI:16474), 3-phosphoglycerate (CHEBI:17050), glyceraldehyde-3-phosphate (CHEBI:17050), ribose-5-phosphate (CHEBI:17050), ribulose-1,5-bisphosphate (CHEBI:17050), ribulose-5-phosphate (CHEBI:17050), pyruvate (CHEBI:15361), acetyl-CoA (CHEBI:15351), malate (CHEBI:15361), glucose (CHEBI:17234), sucrose (CHEBI:17992), citric acid (CHEBI:30769), cis-aconitic acid (CHEBI:32805), isocitric acid (CHEBI:30887), 2-oxoglutaric acid (CHEBI:30915), succinic acid (CHEBI:15741), succinyl-CoA (CHEBI:15380), fructose 1,6 Bisphosphate (CHEBI:28013), glyceraldehyde 3-phosphate (CHEBI:17138), 1,3-bisphosphoglycerate (KEGG Compound C00236), 3-phosphoglyceric acid (CHEBI:17050), 2-phosphoglyceric acid (CHEBI:24344), phosphoenolpyruvic acid (CHEBI:44897), oxaloacetic acid (CHEBI:30744), malic acid (CHEBI:6650), DHAP (CHEBI:16108), glucose-6-phosphate (CHEBI:14314), starch (CHEBI:28017), sedoheptulose-7-phosphate (CHEBI:15721), fumaric acid (CHEBI:18012), NAD+ (CHEBI:18009), NADH (CHEBI:16474), FAD+ (CHEBI:18009), FADH (CHEBI:16474)

Diagram labels: Lumen; stroma; CHOLOROPLAST; CYTOSOL; MITOCHONDRION; PLASMA MEMBRANE
References:
- Bohler S et al. (2010) Differential impact of chronic ozone exposure on expanding and fully expanded poplar leaves. Tree Physiol. PMID 21030406
- Lincoln Taiz et al. (2002) Plant Physiology Sinauer Associates, third edition. ISBN 978-0-87893-823-0